MNXR133947: reaction in the MetaNetX namespace

Reaction: N-Succinyl-D-phenylalanine = N-Succinyl-L-phenylalanine
Not balanced or not checked.
Compounds:
- N-Succinyl-D-phenylalanine (MNXM164970; sabiorkM:24604)
- N-Succinyl-L-phenylalanine (MNXM164981; sabiorkM:24649)
EC numbers: 5.1.1

The same reaction in each source database:
- SABIO-RK 9731: N-Succinyl-L-phenylalanine = N-Succinyl-D-phenylalanine
